An enzyme class
Reactions measured:
- H2O + L-Glutamate + O2 <-> NH3 + H2O2 + 2-Oxoglutarate
- H2O + L-Aspartate + O2 <-> NH3 + H2O2 + Oxaloacetate
- H2O + Glycine + O2 <-> NH3 + Glyoxylate + H2O2
- H2O + L-Lysine + O2 <-> NH3 + H2O2 + 6-Amino-2-oxohexanoate
- H2O + L-Arginine + O2 <-> NH3 + H2O2 + 5-Guanidino-2-oxopentanoate
- H2O + L-Methionine + O2 <-> NH3 + H2O2 + 4-Methylthio-2-oxobutanoate
- H2O + L-Tryptophan + O2 <-> NH3 + H2O2 + Indolepyruvate
- H2O + L-Phenylalanine + O2 <-> NH3 + H2O2 + Phenylpyruvate
- H2O + L-Tyrosine + O2 <-> NH3 + H2O2 + 3-(4-Hydroxyphenyl)pyruvate
- H2O + O2 + L-Amino acid <-> NH3 + H2O2 + 2-Oxo acid
- H2O + L-Isoleucine + O2 <-> NH3 + H2O2 + 3-Methyl-2-oxopentanoate
- H2O + O2 + alpha-Amino acid <-> NH3 + H2O2 + 2-Oxo acid
- H2O + L-Leucine + O2 <-> NH3 + H2O2 + 4-Methyl-2-oxopentanoate
- H2O + O2 + L-alpha-Aminobutyrate <-> NH3 + H2O2 + 2-Oxobutyrate
- H2O + L-Valine + O2 <-> NH3 + H2O2 + alpha-Ketovaline
- H2O + O2 + S-Adenosyl-L-homocysteine <-> NH3 + H2O2 + 4-Thioadenosyl-2-oxobutyrate
- H2O + O2 + L-Cystine <-> NH3 + H2O2 + 2-Oxo-2-amino-beta-dithiolactic acid
- H2O + O2 + L-2,4-Diaminobutanoate <-> NH3 + H2O2 + 2-Oxo-4-aminobutyrate
- H2O + L-Alanine + O2 <-> Pyruvate + NH3 + H2O2
- H2O + L-Glutamine + O2 <-> NH3 + H2O2 + 2-Oxoglutaramate
- H2O + L-Histidine + O2 <-> NH3 + H2O2 + 2-Oxo-3-[4-imidazolyl]-propanoate
- H2O + O2 + L-Norleucine <-> NH3 + H2O2 + 2-Oxohexanoate
- H2O + O2 + L-Glutamic acid-gamma-ethyl ester <-> NH3 + H2O2 + 2-Oxoglutarate-gamma-ethyl ester
- H2O + O2 + L-Norvaline <-> NH3 + H2O2 + 2-Oxopentanoate
- H2O + L-Asparagine + O2 <-> NH3 + H2O2 + 2-Oxosuccinamate
- H2O + O2 + L-Ornithine <-> NH3 + H2O2 + 5-Amino-2-oxopentanoate
- H2O + O2 + N-Acetyl-L-leucine <-> NH3 + H2O2 + N-Acetyl-4-methyl-2-oxopentanoate
- H2O + O2 + 3,4-Dehydro-L-proline <-> NH3 + H2O2 + 2-Oxopent-3-enoate
- H2O + O2 + L-Leucine methyl ester <-> NH3 + H2O2 + 4-Methyl-2-oxopentanoate methyl ester
- H2O + L-Proline + O2 <-> NH3 + H2O2 + 2-Oxopentanoate
- H2O + L-Serine + O2 <-> NH3 + H2O2 + 3-Hydroxypyruvate
- H2O + 2 L-Cysteine + O2 <-> NH3 + H2O2 + 2 2-Oxo-3-thio-propanoate

EC 1.4.3.2, L-amino-acid oxidase (SABIO-RK enzyme)
Other names: L-amino-acid:oxygen oxidoreductase (deaminating); ophio-amino-acid oxidase
Class: Oxidoreductases > Acting on the CH-NH(2) group of donors > With oxygen as acceptor